4-hydroxy-3-oxobutanoyl-CoA (cpd48047) in ModelSEED biochemistry

formula C25H36N7O19P3S, charge -4, mass 863.576; SMILES CC(C)(COP(=O)([O-])OP(=O)([O-])OC[C@H]1O[C@@H](n2cnc3c(N)ncnc32)[C@H](O)[C@@H]1OP(=O)([O-])[O-])[C@@H](O)C(=O)NCCC(=O)NCCSC(=O)CC(=O)CO; InChIKey ZGROLMKXHYZSAX-CITAKDKDSA-J

Synonyms: 3-keto-4-hydroxybutyryl-CoA; 4-hydroxy-3-ketobutyryl-CoA

MetaCyc CPD-22850

Formed in:
- NAD + (3S)-3,4-dihydroxybutanoyl-CoA <=> NADH + H+ + 4-hydroxy-3-oxobutanoyl-CoA (rxn57805)
- Acetyl-CoA + glycolyl-CoA <=> CoA + 4-hydroxy-3-oxobutanoyl-CoA (rxn59502)